Pathway: Endocrine resistance
KEGG reference pathway map01522
Class: Human Diseases > Drug resistance: antineoplastic

Endocrine therapy is a key treatment strategy to control or eradicate hormone-responsive breast cancer. The most commonly used endocrine therapy agents are selective estrogen receptor modulators (SERMs, e.g. tamoxifen), estrogen synthesis inhibitors (e.g. aromatase inhibitors (AIs) such as anastrozole, letrozole, and exemestane), and selective estrogen receptor down-regulators (SERDs, e.g. fulvestrant). However, resistance to these agents has become a major clinical obstacle. Mechanisms of endocrine resistance include loss of ER-alpha expression, altered expression of coactivators or coregulators that play a critical role in ER-mediated gene transcription, ligand-independent growth factor signaling cascades that activate kinases and ER-phosphorylation, altered availability of active tamoxifen metabolites regulated by drug-metabolizing enzymes, such as CYP2D6, and deregulation of the cell cycle and apoptotic machinery.

## Interactions and regulation
  Endoxifen inhibits ESR1/ESR2.
  Fulvestrant (JAN/USP/INN) inhibits ESR1/ESR2.
  Estradiol-17beta has lost its interaction with ESR1/ESR2.
  ESR1/ESR2 binds NCOA3/MED1/CARM1.
  Estradiol-17beta activates GPER1.
  GPER1 activates GNAS.
  GNAS activates SRC and ADCY1 group (ADCY1, ADCY2, ADCY3, ADCY4, ADCY5, ADCY6, ADCY7, ADCY8, ADCY9).
  SRC activates MMP2/MMP9.
  MMP2/MMP9 activates HBEGF.
  HBEGF activates HBEGF.
  HBEGF activates EGFR.
  EGFR activates SHC1 group (SHC1, SHC2, SHC3, SHC4) and PIK3CA_B_D/PIK3R1_2_3.
  SHC1 group activates GRB2.
  GRB2 activates SOS.
  SOS activates HRAS/KRAS/NRAS.
  HRAS/KRAS/NRAS activates ARAF/BRAF/RAF1.
  ARAF/BRAF/RAF1 activates MAP2K1/MAP2K2 by phosphorylation.
  MAP2K1/MAP2K2 activates ERK by phosphorylation.
  ERK activates JUN and FOS by phosphorylation.
  PIK3CA_B_D/PIK3R1_2_3 indirectly activates AKT.
  AKT indirectly activates MTOR.
  MTOR activates RPS6KB.
  RPS6KB activates NCOA3/MED1/CARM1, ESR1/ESR2 and FOS/JUN/SP1 by phosphorylation.
  NCOA3/MED1/CARM1 binds FOS/JUN/SP1.
  ADCY1 group activates 3',5'-Cyclic AMP.
  3',5'-Cyclic AMP activates PKA.
  PKA inhibits ARAF/BRAF/RAF1 by phosphorylation.
  PKA activates ESR1/ESR2, NCOA3/MED1/CARM1, FOS/JUN/SP1 and RPS6KB by phosphorylation.
  ESR1/ESR2 binds NCOR1.
  IGF1 activates IGF1R.
  IGF1R activates SHC1 group and PIK3CA_B_D/PIK3R1_2_3.
  GPER1 binds PTK2 and SRC.
  PTK2 binds SRC.
  PTK2 activates PIK3CA_B_D/PIK3R1_2_3.
  Tamoxifen (INN) activates GPER1.
  ERBB2 activates SHC1 group and PIK3CA_B_D/PIK3R1_2_3.
  NCOA3/MED1/CARM1 binds SRC.
  SRC activates ESR1/ESR2, NCOA3/MED1/CARM1 and FOS/JUN/SP1 by phosphorylation.
  P38 activates ESR1/ESR2, NCOA3/MED1/CARM1 and FOS/JUN/SP1 by phosphorylation.
  JAG1/JAG2 activates NOTCH1 group (NOTCH1, NOTCH2, NOTCH3, NOTCH4).
  BCL2 inhibits BAX, BAD and BIK.
  JNK activates ESR1/ESR2, NCOA3/MED1/CARM1 and FOS/JUN/SP1 by phosphorylation.
  MDM2 inhibits TP53.
  TP53 activates CDKN2A, CDKN2C, CDKN1A and CDKN1B.
  CDKN1A inhibits CDK4.
  CDK4 inhibits RB1.
  RB1 inhibits transcription factor E2F1/transcription factor E2F2/transcription factor E2F3.
  CDKN2A inhibits CDK4.
  CDKN1B inhibits CDK4.
  CDKN2C inhibits CDK4.
  CCND1 activates CDK4.
  DLL activates NOTCH1 group.

## Orthologs on the map
  phosphatidylinositol-4,5-bisphosphate 3-kinase catalytic subunit alpha/beta/delta (PIK3CA_B_D, K00922) [EC 2.7.1.153]
  matrix metalloproteinase-2 (gelatinase A) (MMP2, K01398) [EC 3.4.24.24]
  matrix metalloproteinase-9 (gelatinase B) (MMP9, K01403) [EC 3.4.24.35]
  cyclin-dependent kinase 4 (CDK4, K02089) [EC 2.7.11.22]
  Bcl-2-antagonist of cell death (BAD, K02158)
  apoptosis regulator BAX (BAX, K02159)
  apoptosis regulator Bcl-2 (BCL2, K02161)
  Notch 1 (NOTCH1, K02599)
  phosphoinositide-3-kinase regulatory subunit alpha/beta/delta (PIK3R1_2_3, K02649)
  GTPase HRas (HRAS, K02833)
  son of sevenless (SOS, K03099)
  G-protein coupled estrogen receptor 1 (GPER1, GPR30, K04246)
  protein kinase A (PKA, K04345) [EC 2.7.11.11]
  epidermal growth factor receptor (EGFR, ERBB1, K04361) [EC 2.7.10.1]
  growth factor receptor-bound protein 2 (GRB2, K04364)
  B-Raf proto-oncogene serine/threonine-protein kinase (BRAF, K04365) [EC 2.7.11.1]
  RAF proto-oncogene serine/threonine-protein kinase (RAF1, K04366) [EC 2.7.11.1]
  mitogen-activated protein kinase kinase 1 (MAP2K1, MEK1, K04368) [EC 2.7.12.2]
  mitogen-activated protein kinase kinase 2 (MAP2K2, MEK2, K04369) [EC 2.7.12.2]
  mitogen-activated protein kinase 1/3 (ERK, MAPK1_3, K04371) [EC 2.7.11.24]
  proto-oncogene protein c-fos (FOS, K04379)
  mitogen-activated protein kinase 8/9/10 (c-Jun N-terminal kinase) (JNK, K04440) [EC 2.7.11.24]
  p38 MAP kinase (P38, K04441) [EC 2.7.11.24]
  transcription factor AP-1 (JUN, K04448)
  tumor protein p53 (TP53, P53, K04451)
  RAC serine/threonine-protein kinase (AKT, K04456) [EC 2.7.11.1]
  G1/S-specific cyclin-D1 (CCND1, K04503)
  guanine nucleotide-binding protein G(s) subunit alpha (GNAS, K04632)
  nuclear receptor co-repressor 1 (NCOR1, N-CoR, K04650)
  transcription factor Sp1 (SP1, K04684)
  ribosomal protein S6 kinase beta (RPS6KB, K04688) [EC 2.7.11.1]
  receptor tyrosine-protein kinase erbB-2 (ERBB2, HER2, K05083) [EC 2.7.10.1]
  insulin-like growth factor 1 receptor (IGF1R, CD221, K05087) [EC 2.7.10.1]
  insulin-like growth factor 1 (IGF1, K05459)
  ATP-binding cassette, subfamily B (MDR/TAP), member 11 (ABCB11, K05664)
  tyrosine-protein kinase Src (SRC, K05704) [EC 2.7.10.2]
  focal adhesion kinase 1 (PTK2, FAK, K05725) [EC 2.7.10.2]
  type I protein arginine methyltransferase (CARM1, PRMT4, K05931) [EC 2.1.1.319]
  delta (DLL, K06051)
  jagged-1 (JAG1, CD339, K06052)
  SHC-transforming protein 1 (SHC1, K06279)
  retinoblastoma-associated protein (RB1, K06618)
  transcription factor E2F3 (K06620)
  cyclin-dependent kinase inhibitor 2A (CDKN2A, P16, K06621)
  cyclin-dependent kinase inhibitor 2C (CDKN2C, P18, K06622)
  cyclin-dependent kinase inhibitor 1B (CDKN1B, P27, K06624)
  cyclin-dependent kinase inhibitor 1A (CDKN1A, P21, K06625)
  E3 ubiquitin-protein ligase Mdm2 (MDM2, K06643) [EC 2.3.2.27]
  serine/threonine-protein kinase mTOR (MTOR, FRAP, K07203) [EC 2.7.11.1]
  GTPase KRas (KRAS, KRAS2, K07827)
  GTPase NRas (NRAS, K07828)
  adenylate cyclase 1 (ADCY1, K08041) [EC 4.6.1.1]
  adenylate cyclase 2 (ADCY2, K08042) [EC 4.6.1.1]
  adenylate cyclase 3 (ADCY3, K08043) [EC 4.6.1.1]
  adenylate cyclase 4 (ADCY4, K08044) [EC 4.6.1.1]
  adenylate cyclase 5 (ADCY5, K08045) [EC 4.6.1.1]
  adenylate cyclase 6 (ADCY6, K08046) [EC 4.6.1.1]
  adenylate cyclase 7 (ADCY7, K08047) [EC 4.6.1.1]
  adenylate cyclase 8 (ADCY8, K08048) [EC 4.6.1.1]
  adenylate cyclase 9 (ADCY9, K08049) [EC 4.6.1.1]
  heparin-binding EGF-like growth factor (HBEGF, K08523)
  estrogen receptor alpha (ESR1, NR3A1, K08550)
  estrogen receptor beta (ESR2, NR3A2, K08551)
  A-Raf proto-oncogene serine/threonine-protein kinase (ARAF, ARAF1, K08845) [EC 2.7.11.1]
  transcription factor E2F2 (K09389)
  nuclear receptor coactivator 3 (NCOA3, ACTR, K11256) [EC 2.3.1.48]
  mediator of RNA polymerase II transcription subunit 1 (MED1, K15144)
  SHC-transforming protein 2 (SHC2, K17447)
  SHC-transforming protein 3 (SHC3, K17448)
  SHC-transforming protein 4 (SHC4, K17449)
  transcription factor E2F1 (K17454)
  cytochrome P450 family 2 subfamily D6 (CYP2D6, K17712) [EC 1.14.14.1]
  Bcl-2-interacting killer (BIK, K18452)
  Notch 2 (NOTCH2, K20994)
  Notch 3 (NOTCH3, K20995)
  Notch 4 (NOTCH4, K20996)
  jagged-2 (JAG2, K21635)

## Compounds
  Androstenedione (C00280)
  Testosterone (C00535)
  3',5'-Cyclic AMP (C00575)
  Estradiol-17beta (C00951)
  Endoxifen (C16547)

## Related pathways
  Drug metabolism - cytochrome P450 (map00982)
  MAPK signaling pathway (map04010)
  cAMP signaling pathway (map04024)
  Cell cycle (map04110)
  PI3K-Akt signaling pathway (map04151)
  Apoptosis (map04210)
  Notch signaling pathway (map04330)
  Ovarian steroidogenesis (map04913)

## References
  Garcia-Becerra R et al. Mechanisms of resistance to endocrine therapy in breast cancer: focus on signaling pathways, miRNAs and genetically based resistance. Int J Mol Sci 14:108-45 (2012) doi:10.3390/ijms14010108
  Musgrove EA and Sutherland RL. Biological determinants of endocrine resistance in breast cancer. Nat Rev Cancer 9:631-43 (2009) doi:10.1038/nrc2713
  Giuliano M et al. Biological mechanisms and clinical implications of endocrine resistance in breast cancer. Breast 20 Suppl 3:S42-9 (2011) doi:10.1016/S0960-9776(11)70293-4
  Ma CX et al. Mechanisms of aromatase inhibitor resistance. Nat Rev Cancer 15:261-75 (2015) doi:10.1038/nrc3920
  Viedma-Rodriguez R et al. Mechanisms associated with resistance to tamoxifen in estrogen receptor-positive breast cancer (review). Oncol Rep 32:3-15 (2014) doi:10.3892/or.2014.3190
  Luqmani YA and Alam-Eldin N. Overcoming Resistance to Endocrine Therapy in Breast Cancer: New Approaches to a Nagging Problem. Med Princ Pract 25 Suppl 2:28-40 (2016) doi:10.1159/000444451
  Bianco S and Gevry N. Endocrine resistance in breast cancer: from cellular signaling pathways to epigenetic mechanisms. Transcription 3:165-70 (2012) doi:10.4161/trns.20496
  Osborne CK and Schiff R. Mechanisms of endocrine resistance in breast cancer. Annu Rev Med 62:233-47 (2011) doi:10.1146/annurev-med-070909-182917
  Miller TW. Endocrine resistance: what do we know? Am Soc Clin Oncol Educ Book 0011300037 (2013) doi:10.1200/EdBook_AM.2013.33.e37
  Lonning PE and Eikesdal HP. Aromatase inhibition 2013: clinical state of the art and questions that remain to be solved. Endocr Relat Cancer 20:R183-201 (2013) doi:10.1530/ERC-13-0099
  Egeland NG et al. The Role of MicroRNAs as Predictors of Response to Tamoxifen Treatment in Breast Cancer Patients. Int J Mol Sci 16:24243-75 (2015) doi:10.3390/ijms161024243
  Chang M. Tamoxifen resistance in breast cancer. Biomol Ther (Seoul) 20:256-67 (2012) doi:10.4062/biomolther.2012.20.3.256
  Zilli M et al. Molecular mechanisms of endocrine resistance and their implication in the therapy of breast cancer. Biochim Biophys Acta 1795:62-81 (2009) doi:10.1016/j.bbcan.2008.08.003
  Mo Z et al. GPR30 as an initiator of tamoxifen resistance in hormone-dependent breast cancer. Breast Cancer Res 15:R114 (2013) doi:10.1186/bcr3581
  Hasson SP et al. Endocrine resistance in breast cancer: focus on the phosphatidylinositol 3-kinase/akt/mammalian target of rapamycin signaling pathway. Breast Care (Basel) 8:248-55 (2013) doi:10.1159/000354757
  Ring A and Dowsett M. Mechanisms of tamoxifen resistance. Endocr Relat Cancer 11:643-58 (2004) doi:10.1677/erc.1.00776
  Ribeiro JR and Freiman RN. Estrogen signaling crosstalk: Implications for endocrine resistance in ovarian cancer. J Steroid Biochem Mol Biol 143:160-73 (2014) doi:10.1016/j.jsbmb.2014.02.010
  Wang D et al. G protein-coupled receptor 30 in tumor development. Endocrine 38:29-37 (2010) doi:10.1007/s12020-010-9363-z
  Jeselsohn R et al. ESR1 mutations-a mechanism for acquired endocrine resistance in breast cancer. Nat Rev Clin Oncol 12:573-83 (2015) doi:10.1038/nrclinonc.2015.117
  PubMed ids linked to this entry: 15613444, 18804516, 19701242, 20887199, 20960099, 22015292, 22771991, 23344024, 23625614, 23714450, 24130921, 24289103, 24415977, 24565562, 24841429, 25907219, 26122181, 26473850, 26849149
